# ModE regulon

Organism: Pseudomonas aeruginosa PAO1
Source: RegPrecise 3
Regulator type: Transcription factor
Regulation mode: repressor (activator)
Size: 3 genes in 1 operons
Method: comparative genomics reconstruction; positions are relative to the first gene's start codon

Regulated operons:
- modA-modB-modC. Site: CGCTATATTCCAAAAGCCATAGCG at -84 (score 5.8). Genes: modA (PA1863): Molybdate ABC transporter, substrate-binding protein; modB (PA1862): Molybdate ABC transporter, permease protein; modC (PA1861): Molybdate ABC transporter, ATP-binding protein.

Biological process: Molybdenum homeostasis
Effector: Molybdate
Regulator family: ModE
Regulator locus tag: PA0487
Regulog: ModE - Pseudomonadaceae
